In OAPS, both the classical and alternative complement pathways are activated
Immune-mediated mechanisms and maternal-fetal interface dysfunction in obstetric antiphospholipid syndrome. Guangyu Ma, et al. Front Immunol. 2025 Nov 26;16(NA). PMC12689542, F2

In OAPS, both the classical and alternative complement pathways are activated. Expression of complement regulators such as CD46 and CD55 is often reduced or dysregulated, which may impair physiological control of complement activity and thereby promote excessive cascade amplification

Text mining of the figure suggests these Homo sapiens genes: C3, CD55, CD46, C4B, C5, C7, C6, C9
